Organism: Homo sapiens
Category: Metabolite Pathway / Metabolic

Description:
Gallamine triethiodide is a drug that is not metabolized by the human body as determined by current research and biotransformer analysis. Gallamine triethiodide passes through the liver and is then excreted from the body mainly through the kidney.

Proteins:
Solute carrier organic anion transporter family member 1B1 (SLCO1B1, Q9Y6L6)

Compounds and other labels in the diagram:
Gallamine Triethiodide; Liver

References:
PMID 29126136, PMID 10358072, PMID 10601278, PMID 10644574

Pathway: Gallamine triethiodide Drug Metabolism (SMP0130646)